MNXR200167: reaction in the MetaNetX namespace

Reaction: (2S)-ethylmalonyl-CoA + malonyl-CoA + 2 (S)-methylmalonyl-CoA + (1R,3R,4R)-3,4-dihydroxycyclohexa-1-carboxyl-[FkbB polyketide synthase] + 7 H(+) + 3 NADPH = 4 CO2 + (2S,5S,6S,7S,8E)-9-[(3R,4R)-3,4-dihydroxycyclohexyl]-2-ethyl-5,7-dihydroxy-6,8-dimethyl-3-oxonon-8-enoyl-[FkbB polyketide synthase] + 3 NADP(+) + 4 CoA + H2O
Mass and charge balanced.

The same reaction in each source database:
- MetaCyc RXN-23624: (1R,3R,4R)-3,4-dihydroxycyclohexa-1-carboxyl-[FkbB polyketide synthase] + 2 (S)-methylmalonyl-CoA + malonyl-CoA + (2S)-ethylmalonyl-CoA + 3 NADPH + 7 H+ => (2S,5S,6S,7S,8E)-9-[(3R,4R)-3,4-dihydroxycyclohexyl]-2-ethyl-5,7-dihydroxy-6,8-dimethyl-3-oxonon-8-enoyl-[FkbB polyketide synthase] + 4 coenzyme A + 4 CO2 + H2O + 3 NADP+
